# Woolly hair
KEGG disease H00667
Category: Congenital malformation

Woolly hair (WH) is a group of hair shaft dystrophies characterized by fine and tightly curled hair. WH is inherited in either autosomal dominant and autosomal recessive manner. Autosomal recessive woolly hair can also show varying degrees of sparse hair or hypotrichosis (HYPT).

Genes
- (ADWH) KRT74 (keratin 74)
- (ARWH1/HYPT8) LPAR6 (lysophosphatidic acid receptor 6)
- (ARWH2/HYPT7) LIPH (lipase H)
- (ARWH3) KRT25 (keratin 25)
- (WHSF) TUFT1 (tuftelin 1)

Subgroups
- Autosomal-dominant woolly hair (ADWH)
- Autosomal-recessive woolly hair (ARWH)
- Woolly hair-skin fragility syndrome (WHSF)

Classification
- Human diseases in ICD-11 classification > 14 Diseases of the skin > Genetic or developmental disorders affecting the skin > EC21  Genetic defects of hair or hair growth

Cross-references
- ICD-11: EC21.0
- MeSH: C564735 C536973 C566950 C564359
- OMIM: 194300 278150 604379 616760 620415

References
- McLean WH and Moore CB. Keratin disorders: from gene to therapy. Hum Mol Genet 20:R189-97 (2011) doi:10.1093/hmg/ddr379
- Shimomura Y et al. Autosomal-dominant woolly hair resulting from disruption of keratin 74 (KRT74), a potential determinant of human hair texture. Am J Hum Genet 86:632-8 (2010) PMID:20346438 [KRT74]
- Shimomura Y et al. Disruption of P2RY5, an orphan G protein-coupled receptor, underlies autosomal recessive woolly hair. Nat Genet 40:335-9 (2008) PMID:18297072 [LPAR6]
- Shimomura Y et al. Mutations in the lipase H gene underlie autosomal recessive woolly hair/hypotrichosis. J Invest Dermatol 129:622-8 (2009) PMID:18830268 [LIPH]
- Ansar M et al. A homozygous missense variant in type I keratin KRT25 causes autosomal recessive woolly hair. J Med Genet 52:676-80 (2015) PMID:26160856 [KRT25]
- Jackson A et al. Biallelic TUFT1 variants cause woolly hair, superficial skin fragility and desmosomal defects. Br J Dermatol 188:75-83 (2023) PMID:36689522 [WHSF]
